Pathway figure: Mitochondrial quality control: insights on how Parkinson’s disease related genes PINK1, Parkin, and Omi/HtrA2 interact to maintain mitochondrial homeostasis
Paper: Mitochondrial quality control: insights on how Parkinson’s disease related genes PINK1, Parkin, and Omi/HtrA2 interact to maintain mitochondrial homeostasis. Ruben K. Dagda, et al. J Bioenerg Biomembr. ;41(6):473-479. PMC2809778, Figure 2
Possible Homo sapiens genes, matched automatically to the figure's text: PINK1, TRAP1, HTRA2, POLG, POLRMT, TFAM

Caption: PINK1 directly or indirectly promotes phosphorylation of TRAP1, HtrA2 and parkin, resulting in activation of both localized and organelle level responses to promote neuronal cell survival.(1) A mild to modest localized stress to mitochondrial proteins (one yellow bolt) activates the PINK1-TRAP1 and PINK1-Omi/HtrA2 pathways, stabilizing the mitochondrial cytoarchitecture in response to oxidative stress and heat shock. Another response to localized outer membrane damage may involve tagging of damaged proteins for proteasomal degradation by ubiquitin ligases including Parkin, Mitochondrial fusion may act to stabilize membrane potential, diluting damaged DNA or other components.(2) More extensive damage from persistent mitochondrial ROS (two yellow bolts) may be caused by loss of PINK1 function and/or environmental toxins, leading to compensatory increases in Parkin expression and mitochondrial fission. Parkin participates in a parallel pro-survival pathway, compensating for damaged mitochondrial by driving selective autophagy of depolarized segments isolated by mitochondrial fission. This may also serve to limit release of apoptogenic intermembrane space proteins.(3) Successful neuronal adaptation to stress employing either of these parallel pathways would require effective transcriptional responses and reassembly of functional mitochondrial components. Nuclear encoded proteins are essential for both mitochondrial DNA replication (POLG) and transcription of mitochondrially encoded genes (POLRMT, TFAM, etc), along with coordinated synthesis, import and processing or assembly of nuclear encoded mitochondrial proteins.Under conditions of PINK1 loss of function, alternative means to activate mitochondrial quality control pathways may serve to compensate for increased mitochondrial injury, although likely at a greater bioenergetic cost.
